Reaction: 1D-myo-inositol 1,2,3,5,6-pentakisphosphate (MNXM733902) [side 1] = 1D-myo-inositol 1,2,3,5,6-pentakisphosphate (MNXM733902) [side 2]
Mass and charge balanced. Transport between compartments.
Compounds:
- 1D-myo-inositol 1,2,3,5,6-pentakisphosphate (MNXM733902; chebi:58747), C6H7O21P5, charge -10, SMILES O=P([O-])([O-])O[C@@H]1[C@H](OP(=O)([O-])[O-])[C@H](OP(=O)([O-])[O-])[C@@H](O)[C@H](OP(=O)([O-])[O-])[C@H]1OP(=O)([O-])[O-]

The same reaction in each source database:
- ModelSEED: 1D-myo-inositol (1,2,3,5,6) pentakisphosphate [inside] = 1D-myo-inositol (1,2,3,5,6) pentakisphosphate [outside]

Names: TR_met579_c_v; TR_met579_c_p

Source identifiers: ModelSEED rxn32162, ModelSEED rxn32163
MetaNetX MNXR180109
